MNXR182821: TrnRxn_cpd30690

Reaction: sodium cholate [side 1] = sodium cholate [side 2]
Mass and charge balanced. Transport between compartments.

The same reaction in each source database:
- ModelSEED rxn39218 (TrnRxn_cpd30690): sodium cholate [inside] = sodium cholate [outside]
